Organism: Homo sapiens

Receptors in cell-cell communication lists:
- CHRM1 (Muscarinic acetylcholine receptor M1): listed by HPMR (via LIANA), OmniPath ligrecextra, Pavlicev 2017
- CHRM2 (Muscarinic acetylcholine receptor M2): listed by HPMR (via LIANA), OmniPath ligrecextra, Pavlicev 2017
- CHRM3 (Muscarinic acetylcholine receptor M3): listed by HPMR (via LIANA), OmniPath ligrecextra, Pavlicev 2017
- CHRM4 (Muscarinic acetylcholine receptor M4): listed by HPMR (via LIANA), OmniPath ligrecextra, Pavlicev 2017
- CHRM5 (Muscarinic acetylcholine receptor M5): listed by HPMR (via LIANA), OmniPath ligrecextra, Pavlicev 2017
- CHRNA1 (Acetylcholine receptor subunit alpha): listed by OmniPath ligrecextra
- CHRNA2+CHRNB3: listed by OmniPath ligrecextra
- CHRNA3+CHRNA5+CHRNB2: listed by OmniPath ligrecextra
- CHRNA3+CHRNA5+CHRNB4: listed by OmniPath ligrecextra
- CHRNA4+CHRNA6+CHRNB3: listed by OmniPath ligrecextra
- CHRNA4+CHRNB2: listed by OmniPath ligrecextra
- CHRNA6+CHRNB3+CHRNB4: listed by OmniPath ligrecextra
- CHRNA7 (Neuronal acetylcholine receptor subunit alpha-7): listed by OmniPath ligrecextra

Ligand: CHAT
Protein name: Choline O-acetyltransferase